DAB1 (disabled homolog 1 (Drosophila))
Signalling relations curated in SPIKE. Organism: Homo sapiens.

Interacts with: SIAH1 (IP) [PMID 16713569]; ERBB3 [PMID 16273093]; ERBB2 [PMID 16273093]; LRP2 (IP) [PMID 16713569]